Category: Fibril-associated collagens with interrupted helices (FACIT)
Organism: Homo sapiens
Source: UniProt family, family

Members (9):
- COL12A1, COL14A1, COL16A1, COL19A1, COL21A1, COL22A1, COL9A1, COL9A2, COL9A3